The Rictor/mTORC2 (Rictor) Family (TC 8.A.188)

Transporter Classification Database family. Class 8: Accessory Factors Involved in Transport; subclass 8.A: Auxiliary transport proteins.

The Rictor/mTORC2 (Rictor) Family

Rictor is a key component of the mammalian target of rapamycin complex 2 (mTORC2) and is required for Akt phosphorylation on Ser473. Wang et al. 2021 showed that knockdown of Rictor prevents cardiomyocyte differentiation from mouse embryonic stem (ES) cells and induces abnormal electrophysiology of ES cell-derived cardiomyocytes (ESC-CMs). Besides, knockdown of Rictor causes down-expression of connexin 43 (Cx43), the predominant gap junction protein, that is located in both the sarcolemma and mitochondria in cardiomyocytes. Mitochondrial Cx43 (mtCx43) plays a crucial role in mitochondrial function. Wang et al. 2021 used the model of cardiomyocyte differentiation from mouse ES cells to elucidate the mechanisms for the mitochondrial damage in ESC-CMs after knockdown of Rictor. They showed that swollen and ruptured mitochondria were observed after knockdown of Rictor under transmission electron microscope. ATP production and the mitochondrial transmembrane potential were decreased in Rictor-knockdown cells, and knockdown of Rictor inhibited the activities of the mitochondrial respiratory chain complex. The above-mentioned changes were linked to inhibiting the translocation of Cx43 into mitochondria upon knockdown of Rictor. Knockdown of Rictor inactivated the mTOR/Akt signalling pathway and subsequently decreased HDAC6 expression, resulting in Hsp90 hyper-acetylation caused by HDAC6 inhibition, and inhibited the formation of the Hsp90-Cx43-TOM20 complex. Thus, the mitochondrial Cx43 participates in shRNA-Rictor-induced mitochondrial functional damage in the ESC-CMs (Wang et al. 2021).

As noted above, Rictor is a subunit of mTORC2, which regulates cell growth and survival in response to hormonal signals. mTORC2 is activated by growth factors, but, in contrast to mTORC1, seems to be nutrient-insensitive. mTORC2 seems to function upstream of Rho GTPases to regulate the actin cytoskeleton, probably by activating one or more Rho-type guanine nucleotide exchange factors (Sarbassov et al. 2004). mTORC2 promotes the serum-induced formation of stress-fibers or F-actin (Jacinto et al. 2004). mTORC2 plays a critical role in AKT1 'Ser-473' phosphorylation, which may facilitate the phosphorylation of the activation loop of AKT1 on 'Thr-308' by PDK1 which is a prerequisite for full activation (Sarbassov et al. 2005). mTORC2 regulates the phosphorylation of SGK1 at 'Ser-422'. mTORC2 also modulates the phosphorylation of PRKCA on 'Ser-657'. It plays an essential role in embryonic growth and development.